Organism: Homo sapiens
Source: CORUM
Cell line: human proteins expressed in E.coli
Purification: x-ray crystallography
Reference: PMID 8524402

Subunits (3):
- FKBP1A (FKBP prolyl isomerase 1A): Peptidyl-prolyl cis-trans isomerase FKBP1A
- PPP3CA (protein phosphatase 3 catalytic subunit alpha): Protein phosphatase 3 catalytic subunit alpha
- PPP3R1 (protein phosphatase 3 regulatory subunit B, alpha): Calcineurin subunit B type 1

Complex: Calcineurin-FKBP1A complex
Calcineurin (CaN) is a calcium- and calmodulin-dependent protein serine/threonine phosphatase which is critical for several important cellular processes, including T-cell activation. CaN is a heterodimer composed of a catalytic A unit and a regulatory B unit.
Synonyms: FKBP1A-PPP3CA-PPP3R1 complex; CaN-FKBP12 complex
Functions: calmodulin binding; calcineurin complex; phosphatase activity; calcium-mediated signaling; T cell activation
Drugs: It is described in an abstract that the FKBP12-FK506 complex interacts with and inhibits the Ca(2+)-activated protein phosphatase calcineurin (PMID: 7518356).
